2,2',4,4'-tetrabromodiphenyl ether
organism not stated, Comparative Toxicogenomics Database, MeSH C511295

2,2',4,4'-tetrabromodiphenyl ether affects the activity of protein:
- NR3C1 (PMID 26599974)

Interactions in context:
- 2,2',4,4'-tetrabromodiphenyl ether binds to and affects the folding of ACHE protein (PMID 29407791)
- 2,2',4,4'-tetrabromodiphenyl ether metabolite inhibits the reaction [8-anilino-1-naphthalenesulfonic acid binds to TTR protein] (PMID 22859314)
